# FSHB
Organism: Homo sapiens
Protein name: Follitropin subunit beta

Receptors in cell-cell communication lists:
FSHR (Follicle-stimulating hormone receptor): listed by Baccin 2019 (via LIANA), CellCall (via LIANA), CellChatDB (via LIANA), CellChatDB v2, CellPhoneDB (via LIANA), CellPhoneDB v5, CellTalkDB, Cellinker (via LIANA), ConnectomeDB2025, Guide to Pharmacology (via LIANA), HPMR (via LIANA), LIANA consensus, LRdb, NicheNet v1, NicheNet v2, OmniPath ligrecextra, Pavlicev 2017, Qiao 2014, Ramilowski 2015, connectomeDB2020, iTALK; FSH signalling; secreted signaling; KEGG: hsa04080; ligand-receptor; secreted ligand; literature supported; stimulation; PMID 2126341, 10395410, 36720854, 15662415, 17145710, 24692546, 22802634
ADCYAP1R1 (Pituitary adenylate cyclase-activating polypeptide type I receptor): listed by CellCall (via LIANA), CellTalkDB, LIANA consensus, LRdb, NicheNet v1, NicheNet v2, OmniPath ligrecextra; predicted; PMID 32196115
TSHR (Thyrotropin receptor): listed by CellCall (via LIANA), CellTalkDB, LIANA consensus, LRdb, NicheNet v1, NicheNet v2, OmniPath ligrecextra; predicted; PMID 32196115
ADRB2 (Beta-2 adrenergic receptor): listed by CellTalkDB, LIANA consensus, LRdb, NicheNet v1, NicheNet v2, OmniPath ligrecextra; predicted; PMID 32196115
ADRB3 (Beta-3 adrenergic receptor): listed by CellTalkDB, LIANA consensus, LRdb, NicheNet v1, NicheNet v2, OmniPath ligrecextra; predicted; PMID 32196115
GPR20 (G protein-coupled receptor 20): listed by CellTalkDB, LIANA consensus, LRdb, NicheNet v1, NicheNet v2, OmniPath ligrecextra; predicted; PMID 32196115
GPR84 (G protein-coupled receptor 84): listed by CellTalkDB, LIANA consensus, LRdb, NicheNet v1, NicheNet v2, OmniPath ligrecextra; predicted; PMID 32196115
PTH1R (Parathyroid hormone/parathyroid hormone-related peptide receptor): listed by CellTalkDB, LIANA consensus, LRdb, NicheNet v1, NicheNet v2, OmniPath ligrecextra; predicted; PMID 32196115
RAMP2 (Receptor activity-modifying protein 2): listed by CellTalkDB, LIANA consensus, LRdb, NicheNet v1, NicheNet v2, OmniPath ligrecextra; predicted; PMID 32196115
RAMP3 (Receptor activity-modifying protein 3): listed by CellTalkDB, LIANA consensus, LRdb, NicheNet v1, NicheNet v2, OmniPath ligrecextra; predicted; PMID 32196115
VIPR1 (Vasoactive intestinal polypeptide receptor 1): listed by CellTalkDB, LIANA consensus, LRdb, NicheNet v1, NicheNet v2, OmniPath ligrecextra; predicted; PMID 32196115
ADORA2A (Adenosine receptor A2a): listed by NicheNet v1; predicted
ADORA2B (Adenosine receptor A2b): listed by NicheNet v1; predicted
ADRB1 (Beta-1 adrenergic receptor): listed by NicheNet v1; predicted
AVPR2 (Vasopressin V2 receptor): listed by NicheNet v1; predicted
CALCR (Calcitonin receptor): listed by NicheNet v1; predicted
CALCRL (Calcitonin gene-related peptide type 1 receptor): listed by NicheNet v1; predicted
CRHR1 (Corticotropin-releasing hormone receptor 1): listed by NicheNet v1; predicted
CRHR2 (Corticotropin-releasing hormone receptor 2): listed by NicheNet v1; predicted
DRD1 (Dopamine receptor D1): listed by NicheNet v1; predicted
DRD5 (Dopamine receptor D5): listed by NicheNet v1; predicted
GCGR (Glucagon receptor): listed by NicheNet v1; predicted
GHRHR (Growth hormone-releasing hormone receptor): listed by NicheNet v1; predicted
GIPR (Gastric inhibitory polypeptide receptor): listed by NicheNet v1; predicted
GLP1R (Glucagon-like peptide 1 receptor): listed by NicheNet v1; predicted
GLP2R (Glucagon-like peptide 2 receptor): listed by NicheNet v1; predicted
GPBAR1 (G protein-coupled bile acid receptor 1): listed by NicheNet v1; predicted
GPR15 (G protein-coupled receptor 15): listed by NicheNet v1; predicted
GPR150 (Probable G protein-coupled receptor 150): listed by NicheNet v1; predicted
GPR176 (G protein-coupled receptor 176): listed by NicheNet v1; predicted
GPR25 (C-X-C chemokine receptor GPR25): listed by NicheNet v1; predicted
GPR27 (Probable G protein-coupled receptor 27): listed by NicheNet v1; predicted
GPR45 (Probable G protein-coupled receptor 45): listed by NicheNet v1; predicted
GPR83 (G protein-coupled receptor 83): listed by NicheNet v1; predicted
HRH2 (Histamine H2 receptor): listed by NicheNet v1; predicted
HTR4 (5-hydroxytryptamine receptor 4): listed by NicheNet v1; predicted
HTR6 (5-hydroxytryptamine receptor 6): listed by NicheNet v1; predicted
HTR7 (5-hydroxytryptamine receptor 7): listed by NicheNet v1; predicted
LHCGR (Lutropin-choriogonadotropic hormone receptor): listed by NicheNet v1; predicted
MC1R (Melanocyte-stimulating hormone receptor): listed by NicheNet v1; predicted
MC2R (Adrenocorticotropic hormone receptor): listed by NicheNet v1; predicted
MC3R (Melanocortin receptor 3): listed by NicheNet v1; predicted
MC4R (Melanocortin receptor 4): listed by NicheNet v1; predicted
MC5R (Melanocortin receptor 5): listed by NicheNet v1; predicted
NPSR1 (Neuropeptide S receptor): listed by NicheNet v1; predicted
PTGDR (Prostaglandin D2 receptor): listed by NicheNet v1; predicted
PTGER2 (Prostaglandin E2 receptor EP2 subtype): listed by NicheNet v1; predicted
PTGER4 (Prostaglandin E2 receptor EP4 subtype): listed by NicheNet v1; predicted
PTGIR (Prostacyclin receptor): listed by NicheNet v1; predicted
PTH2R (Parathyroid hormone 2 receptor): listed by NicheNet v1; predicted
RAMP1 (Receptor activity-modifying protein 1): listed by NicheNet v1; predicted
RXFP1 (Relaxin receptor 1): listed by NicheNet v1; predicted
RXFP2 (Relaxin receptor 2): listed by NicheNet v1; predicted
SCTR (Secretin receptor): listed by NicheNet v1; predicted
TAAR1 (Trace amine-associated receptor 1): listed by NicheNet v1; predicted
VIPR2 (Vasoactive intestinal polypeptide receptor 2): listed by NicheNet v1; predicted